Reaction: Glutamyl-Glutamate [side 1] = Glutamyl-Glutamate [side 2]
Mass and charge balanced. Transport between compartments.
Compounds:
- Glutamyl-Glutamate (MNXM744715; biggM:gluglu), C10H14N2O7, charge -2, SMILES N[C@H](CCC(=O)[O-])C(=O)N[C@@H](CCC(=O)[O-])C(=O)O

The same reaction in each source database:
- BiGG: Glutamyl-Glutamate [model boundary] = Glutamyl-Glutamate [extracellular]

Names: Exchange of GluGlu

Source identifiers: BiGG EX_gluglu_e
MetaNetX MNXR156778
